MAP3K1
Type: protein
Organism: Homo sapiens
Identifier: Q13233
Protein name: Mitogen-activated protein kinase kinase kinase 1

Targets:
1. MAP3K1 up-regulates CRTC1 by phosphorylation. PMID 18784253
2. MAP3K1 up-regulates the activity of IKBKB by phosphorylation. PMID 9630230
3. MAP3K1 up-regulates the activity of MAP2K1 by phosphorylation at Ser218, Ser222. PMID 8131746
4. MAP3K1 up-regulates the activity of MAP2K4 by phosphorylation at Thr261. PMID 9712898
5. MAP3K1 up-regulates MAP2K6 by phosphorylation at Thr211. PMID 9712898
6. MAP3K1 up-regulates the activity of MAP2K7 by phosphorylation. PMID 17110930
7. MAP3K1 up-regulates MAP2K7 by phosphorylation at Ser271, Thr275. PMID 9312068
8. MAP3K1 up-regulates the activity of MEK1/2 (protein family) by phosphorylation. PMID 8131746
9. MAP3K1 up-regulates the activity of SMAD2 by phosphorylation. PMID 10647776
10. MAP3K1 up-regulates the activity of STAT3 by phosphorylation at Ser727. PMID 17563747
11. MAP3K1 down-regulates the activity of FADD by phosphorylation at Ser194. PMID 15001534
12. MAP3K1 down-regulates the activity of NOTCH1 by phosphorylation. PMID 27806347
13. MAP3K1 destabilizes ERK1/2 (protein family) by polyubiquitination. PMID 12049732